Pathway figure: The concept of angiotensin II-growth factor cross-talk in ureteric bud morphogenesis
Paper: Renin-Angiotensin System-Growth Factor Cross-Talk: a Novel Mechanism for Ureteric Bud Morphogenesis. Ihor V. Yosypiv. Pediatr Nephrol. ;24(6):1113-1120. PMC2716751, F2
Possible Homo sapiens genes, matched automatically to the figure's text: SLIT2, ROBO2, FOXC2, FOXC1, C2, BMP4, AR, FOXD1, WNT9B, PAX2, FGF10, FGF7, AGT, GDNF, SPRY1, EGFR, WNT11
Possible Mus musculus genes, matched automatically to the figure's text: Slit2, Robo2, Foxc2, Foxc1, C2, Bmp4, Ar, Foxd1, Wnt9b, Pax2, Fgf10, Fgf7, Agt, Gdnf, Spry1, Egfr, Wnt11

Caption: Schematic representation of the concept of angiotensin II-growth factor cross-talk in ureteric bud morphogenesis. Metanephric mesenchyme and stroma interact reciprocally with the ureteric bud (UB) and angioblasts to form the metanephros. Multiple gene regulatory networks have been shown to regulate UB elongation, branching and nephron formation. Signaling molecule Slit2 and its receptor Robo2, forkhead/winged helix transcription factors C1 and C2 (FoxC1/C2), bone morphogenetic protein (BMP) 4 and angiotensin (Ang) II AT2R act to restrict glial derived neurotrophic factor (GDNF) expression anteriorly and specify correct site of UB outgrowth from the nephric duct (, ). GDNF/c-Ret/Wnt11 pathway is the major positive regulator of UB development (). Stromal factors Foxd1, retinoic acid receptor (Rar) β2, BMP4, fibroblast growth factors (FGF) 7 and 10 play an essential role in UB morphogenesis (). FGF7/10 act via FGF receptor tyrosine kinase 2 (RTK2). Angiotensinogen (AGT) and Ang II are emerging stromal factors that regulate UB morphogenesis (). Since renin-expressing cells are present in the stroma on E12 (), co-localization of AGT () and renin in the stroma suggests that Ang II is generated around the UB and acts in a paracrine manner on the AT1R and AT2R expressed in the UB to regulate branching. Ang II AT1R cross-talks with GDNF/c-Ret/Wnt11 pathway and EGFR. Stimulation of the AT1R by Ang II inhibits Spry1 gene expression and thereby releaves inhibition of signaling via the GDNF/c-Ret/Wnt11 pathway (). In addition, Ang II enhances tyrosine phosphorylation of EGFR in UB cells (). Inhibition of EGFR tyrosine kinase activity abrogates Ang II-induced UB morphogenesis (). Coupling of Ang II with the AT2R upregulates paired box 2 (Pax2) and stimulates UB branching (). Stem cell factor (SCF) is expressed in the UB and acts via its receptor c-kit to induce GDNF expression in the metanephric mesenchyme and thereby modulate UB branching ().
